kappa-Carrageenan (cpd28502) in ModelSEED biochemistry

formula C24H34O25R2S2, charge -2; SMILES *O[C@H]1O[C@@H]2CO[C@H]([C@H]1O)[C@H]2O[C@@H]1O[C@H](CO)[C@H](OS(=O)(=O)[O-])[C@H](O[C@H]2O[C@@H]3CO[C@H]([C@H]2O)[C@H]3O[C@@H]2O[C@H](CO)[C@H](OS(=O)(=O)[O-])[C@H](O*)[C@H]2O)[C@H]1O

Synonyms: kappa-carrageenose

MetaCyc kappa-Carrageenan

Formed in:
- O2 + mu-Carrageenan <=> 2 Sulfate + 2 H+ + kappa-Carrageenan (rxn21399)
Consumed in:
- H2O + kappa-Carrageenan <=> 3,6-anhydro-alpha-D-galactopyranosyl-(1->3)-4-O-sulfo-D-galactose + neocarratetraose 4-O-disulfate (rxn18000, EC 3.2.1.83)